MNXR163735: 7-deoxyloganetic alcohol,[reduced NADPH---hemoprotein reductase]:oxygen oxidoreductase

Reaction: Iridotrial + [Oxidized NADPH---hemoprotein reductase] + 2 H2O = [Reduced NADPH---hemoprotein reductase] + O2 + 7-deoxyloganetic alcohol
Not balanced or not checked.
Compounds:
- Iridotrial (MNXM1371972; chebi:5968), C10H14O3, charge 0, SMILES C[C@H]1CC[C@H](/C(C=O)=C/O)[C@@H]1C=O
- [Oxidized NADPH---hemoprotein reductase] (MNXM729103; keggC:C03161)
- H2O (WATER; mnx:WATER), H2O, charge 0, SMILES [H]O[H]
- [Reduced NADPH---hemoprotein reductase] (MNXM728239; keggC:C03024)
- O2 (MNXM735438; chebi:15379), O2, charge 0, SMILES O=O
- 7-deoxyloganetic alcohol (MNXM746645; chebi:141988), C10H16O3, charge 0, SMILES C[C@H]1CC[C@@H]2C(CO)=CO[C@@H](O)[C@@H]21
EC numbers: 1.14.14.161 (nepetalactol monooxygenase)

The same reaction in each source database:
- KEGG R12253 (7-deoxyloganetic alcohol,[reduced NADPH---hemoprotein reductase]:oxygen oxidoreductase): 7-Deoxyloganetic alcohol + [Reduced NADPH---hemoprotein reductase] + Oxygen <=> Iridotrial + [Oxidized NADPH---hemoprotein reductase] + 2 H2O
